SFL1 regulon (part 2 of 3)
Saccharomyces cerevisiae S288c, YEASTRACT+

Systematic name: YOR140W
Product: Sfl1p
Targets: 4688 genes: 273 with DNA binding evidence, 4643 with expression evidence, 228 with both
Sign: positive means that the factor raises the gene's expression

RPS1A, VMA6, HMG2, LEU3, GAB1, YLR464W, YML133C, RSC9, ATR1, BUL2, MDM1, NUP188, ARG81, VPS9, TUB1, YML083C, DUS1, DAK1, POB3, ORC1, RPS1B, OGG1, NTE1, HUG1, IMD4,
GAL80, RSE1, GSF2, PRP39, CGI121, AMD1, NDC1, USA1, YOX1, RPS18B, YML6, RPS17A, NSE5, OST6, YML018C, PSP2, PPZ1, UBX2, SPT5, GIS4, CDC5, PLB2, ANY1, CLU1, SEC59,
SOK2, SPO20, PEX9, STB4, MSS1, MRPL3, ARP9, MSN2, NUP116, CSM3, STV1, ARG7, RIM9, SOV1, PDS5, CTF18, SEC14, NAM7, VBA1, AIP1, CTF13, SNO1, SNZ1, PGM2, YMR114C,
ASC1, SHH3, ASI1, ADE17, YMR122C, STO1, DLT1, POM152, DPI35, GID8, RIM11, RPL13B, RPS16A, SWP1, RIM13, YMR155W, AIM36, MME1, CEP3, HOT1, ECM5, MMT1, SPT21, YMR181C, RGM1,
GCV2, SPG5, YMR196W, TOM40, EFR3, GAS3, GUA1, ESC1, UBP8, MTF1, RRP5, PEP5, BCH1, RPL20A, ZRC1, FAA4, RKR1, MLO1, PET111, TRM732, TPS3, SCS7, RCE1, BUL1, PRM15,
ATR2, CAT8, AEP2, DSS1, HSH155, HER2, PRC1, ADE4, FKS3, GAS1, PSE1, NIP1, ELP6, YMR315W, YMR317W, ADH6, FET4, YMR320W, YMR321C, YRF1-6, COS1, DDI2, RPD3, PEX6, EGT2,
ABH1, PHA2, SKP2, MCK1, RPL18B, RIM21, MID1, CAF40, SEC21, MRPL10, ERG24, MET2, BOR1, TOF1, SEC2, BNI1, PIK1, PDR17, YIF1, POL2, ORC5, SIP3, FOL1, RAD50, CRS1,
SLA2, ZWF1, NAR1, LAP3, KEX2, POP1, ADE12, ALG9, RAP1, SSB2, NNR1, WHI3, YNL190W, SRP1, NPR1, RPS3, TDA7, SKO1, YNL165W, RIA1, MPF1, MEP2, SRV2, NAM9, YNL134C,
YNL115C, LEU4, POL1, AVT4, YNL095C, MKT1, MLF3, MSK1, LAT1, RPL16B, RPL9B, SUN4, AQR1, ARP5, POR1, SFB2, ALG11, LAP2, COG6, IDH1, HHT2, HHF2, KTR5, SAM50, EFM6,
FAP1, PUB1, ASI3, HRB1, LRO1, NRM1, PHO91, ACC1, TIM23, ATP23, YNR021W, ALG12, ABZ1, SOL1, DBP6, LYS9, BRE5, POP2, HOL1, BIO3, FRE4, YNR061C, PUL4, YNR064C, DSE4,
YNR071C, HXT17, MAN2, YNR077C, ENB1, HPF1, ZPS1, FRE7, SPT20, CTR9, PPM2, ARG8, RTC1, HRP1, SMF1, RPL18A, MCH4, YOL107W, ITR2, IZH4, SDD3, WRS1, HMI1, RFC4, YPQ1,
SPO21, MSH2, HAL9, DUF1, IRA2, MDM20, YOL075C, RIB2, INP54, MET22, CRT10, APM4, PRS5, MAM3, GPD2, ARG1, YOL057W, GPM3, THI20, GSH2, RRT8, NGL1, MSE1, MDM38, IFM1,
DIS3, TAT2, TOS7, CSI2, PFA4, IZH2, PHO80, ALG6, TIR4, TIR2, AUS1, RTS1, PET127, HST3, DFG16, SHE4, RAT1, RPL3, ALG8, NRT1, SGO1, ATX2, TGL5, OST3, TCB1,
YVC1, ECM3, CMR2, RPS7A, NUP1, KTR1, LEU9, INP53, CEX1, RPO31, RTC5, UBP2, ADE2, ORT1, EFT1, SFL1, LSC1, THI80, ELG1, SMP3, RPB2, MTR10, YRR1, SEY1, GLN4,
ALE1, HEM15, GAC1, SER1, TUF1, SPR1, MRM1, HIS3, DED1, MGM1, RUD3, RFC1, STE13, ODC2, HER1, MCP1, WTM2, MKK1, KIN4, HES1, ABP140, MET7, SSP2, PUS7, DGA1,
ENV9, TUM1, SEC63, GCD1, PNT1, PAC1, VPH1, TPO4, RDL2, YPK9, TIM18, SNU66, DGK1, GNT1, PMT3, LDB19, PRO2, MYO2, SCD5, MRS2, ALA1, KRE5, RPA190, YOR342C, CIN1,
MSC6, GDS1, VTS1, PRT1, PIP2, NUD1, ATF1, AMF1, FRE5, FDH1, FEX1, YRF1-7, FEX2, SAM3, SAM4, PBI1, MDL2, YPL264C, FUM1, CLN2, BBP1, HFI1, VIK1, YPL245W, HUT1,
FAS2, USV1, NEW1, RPL1A, PCL8, SAR1, CBP3, THI6, SRP72, RKM1, PGC1, RPL7B, NAB3, POS5, MRN1, RTT10, PPQ1, SPT14, COX10, BEM4, CDC60, PEP4, RAD53, KES1, RPL33A,
MKK2, ISU1, COX11, RPL5, TBF1, HHO1, NAN1, KAP120, MRP51, HOS3, BEM3, PEX25, SYH1, MSD1, FMP30, MSY1, EEB1, SSU1, RPS6A, YDC1, MOT1, RPS9A, GCR1, UBP16, MUK1,
BTS1, RGL1, TIM50, GRX5, PDR12, LEE1, MRX11, ISM1, SRL4, SVL3, TRM44, SUV3, RAD1, ECM23, SWI1, HST2, RRP12, NCR1, CIT3, AIM45, RPA135, MRX21, MCM4, AGC1, SDD4,
YME1, YPR027C, APL4, SRO7, HTS1, VMA13, PUF2, ATG11, NHP6A, YPR053C, SMK1, YMC1, YPR063C, YPR071W, TKL1, YPR089W, NVJ2, COG4, GLD1, PIS1, ALE2, RGC1, MRI1, CLB2, THI22,
AXL1, ANT1, CTF4, MEP3, ASN1, YPR147C, TPO3, GPH1, MMS1, MET16, BET2, HDA3, GDB1, ATG13, OPT2, ARR1, YPR203W, HRA1, GDH3, GEM1, PTA1, ERV46, CDC19, FUN12, GIP4,
MYO4, DRS2, PMT2, FUN26, CCR4, PSK1, TPD3, MDM10, ERP2, VPS8, TFC3, SWD1, RFA1, PRM9, MST28, FLO1, YBL111C, SRO77, SEA4, RTG3, SFT2, BNA4, AVT5, BOI1, YBL081W,
PET112, NUP170, ILS1, SSA3, AST1, UBP13, SEF1, KIP1, PTC3, SAS3, PIN4, MOH1, EDE1, COR1, NCL1, PIM1, RFT1, PEP1, SCT1, HIR1, HTA2, HTB2, NTH2, COQ1, HHF1,
KAP104, GAL10, EDS1, CSG2, SCO1, FAT1, CST26, QDR3, TCM62, REB1, AKL1, ORC2, BAP2, RDH54, PFF1, ECM33, SEC18, MIS1, AAC3, POL30, TOK1, SRS2, DPB11, TRL1, ARP4,
SCP160, PRY3, NET1, SMC3, PSF2, ARG2, UTP18, LAS21, NUP82, BNA3, BIT61, TIM54, TDH1, IRC8, GYP6, NSP1, NUP192, VPS53, NFT1, YKR104W, YPR204W, YCR095W-A, RDN25-2, YDR169C-A, CSH1,
LYS20, YER160C, MIN10, TLC1, YGR035W-A, RDN5-6, YLR156C-A, YLR035C-A, YLR154C-H, YLR154C-G, RRT15, YLR285C-A, YNL284C-B, KSH1, YOR376W-A, YRF1-8, YPR137C-B, AAP1, SNR64, SNR65, SNR66, SUP19, YNL054W-B, YNCG0004W, RDN5-2,
RDN5-3

RNA-seq analysis - TF Over-expression vs WT (indirect evidence; Cromie 2017, PMID 28673928). Strain F45. Condition: Yeast cultures were grown in synthetic (SM) or rich (YP) medium to OD 600 of 1.0. Genes negatively regulated (1752):
NHP6B, YBR090C, TIM12, PHO5, RXT2, MMS4, FES1, SND3, YSA1, RAD16, MUD1, CBP6, OPY1, YBR137W, YBR138C, BMT2, ARA1, RPB5, CNS1, ICS2, AMN1, YSY6, ARL1, POP7, SSE2,
NPL4, UMP1, EHT1, DTR1, SMP1, YPC1, NTC20, AIM4, BEM1, LDH1, MET8, ATG12, PCS60, SLX1, OM14, SWC5, PBP2, DAD3, ERT1, VVS1, YBR242W, ISW1, SRB6, MTC4, RCF3,
POP4, SHG1, MIC12, YPT10, REI1, SLM6, MRPL37, SDH8, SAF1, BSD2, PHO89, KRR1, FYV5, PEX34, KAR4, PBN1, APA1, SPS22, POF1, GID7, GRX1, MXR2, STE50, RRP7, FUS1,
HBN1, YCL002C, RER1, YCR001W, CIT2, RVS161, ADY2, CTO1, HTL1, BUD5, MATALPHA2, IMG1, ACL1, TAH1, BUD31, RAD18, SOL2, AHC2, TRX3, CSM1, YCR087C-A, ABP1, YCR090C, CDC50, OCA4,
HMRA1, GIT1, ADH7, THI13, AAD4, YPD1, GYP7, MFG1, PTP1, HO, NOP6, SHR3, NHP2, RTN2, TRM8, MGT1, ASF2, YDL186W, INH1, YDL177C, PAR32, UGX2, FAP7, SAS10, YDL144C,
SCM3, RDI1, RPL41B, SRF1, STF1, RPP1B, YDL129W, VCX1, PCL2, HNT1, YDL124W, SNA4, EXP1, IWR1, YDL114W, ATG20, TMA17, PHO2, BUG1, SNU23, RPN6, SRP14, LUC7, NDE2, RPP1A,
CBS1, PEX19, UBC9, PBP4, LHP1, KNH1, NPC2, PRM7, GPD1, RPN4, CDC7, SLX5, YDL012C, GRX6, YDL009C, APC11, RPT2, ATP16, NHP10, RCR2, RAD57, MAF1, GAL3, YDR010C, RPL4B,
PSF1, NSI1, LYS14, NRG1, DET1, CDC34, UBC5, AIM7, OCA6, DOS2, FMP16, PAA1, SNF11, PPH3, RAD55, SED1, SHU2, TFB5, RRP8, AFR1, SSS1, RRP1, UBC13, GRX3, BMH2,
DPB4, INO2, MTC5, FIN1, RUB1, MTQ2, CTH1, GIR2, ENT5, RPA14, YDR157W, ACL4, NBP2, CWC15, TAF10, STB3, HSP42, UBC1, SDH4, CSN9, SCC2, PLP1, ATC1, UPS3, CAB5,
YDR209C, AHA1, SPR28, YDR222W, CRF1, TRS23, YDR248C, CTA1, HSP78, SWM1, CCC2, GLO2, DON1, PMP3, MTH1, PHM6, INM2, DPL1, HNT2, PIB1, YFT2, SWA2, DAD4, TIM11, PEP7,
FCF1, SBE2, CNL1, GGA1, EAF1, BCP1, SEM1, XRS2, FRQ1, PHO92, ATP17, SDH6, NKP1, ATO3, IAT4, NCB2, MRP20, RRP17, CAD1, DYN2, TIF35, LRS4, APT2, YDR444W, TFB3,
MFA1, STP1, RMT2, TLG1, SDC1, PRP3, YDR476C, SNM1, PHO8, CWC21, VPS60, ITR1, SEC20, LPP1, SPG3, PSP1, SMT3, SDH7, EMI1, GRX2, YDR514C, SPS1, RBA50, QCR7, HSP31,
YEL073C, DLD3, PRB1, SOM1, HHY1, IES6, YEF1, CYC7, RAD23, MTC7, SNU13, TIM9, EAF5, GTT3, GIM4, IRC22, NOP16, NUG1, PAC2, YER010C, TIR1, PRE1, FAA2, SPC25, SBH2,
GPA2, PRO3, YAT2, CHO1, SMB1, CHZ1, YPT31, YER034W, EDC2, PHM8, HVG1, YER039C-A, MXR1, SAH1, ERG28, MEI4, SPO73, ISD11, PIC2, RPL34A, HMF1, THO1, ICL1, RGI1, MOT2,
VTC1, YOS1, YER079W, GET2, YER084W, PTC2, IES5, TSC11, PUP3, RAD51, SHC1, SSA4, RTT105, MAM1, SCS2, YER121W, NSA2, VFA1, YER135C, YER137C, YER138W-A, RTR1, MAG1, UBP5, FTR1,
LSM5, SPT15, PEA2, OXA1, BEM2, YER158C, BUR6, SPT2, GCG1, BCK2, FAU1, PUG1, YER187W, SNZ3, THI5, ALR2, EMP47, RGD2, FMP32, YPT1, MOB2, HAC1, AGX1, STE2, EPL1,
GAT1, GNA1, MDJ1, HSP12, IES1, YFL012W, HXT10, AUA1, WWM1, SEC4, MSH4, SPB4, DEG1, LOC1, YPI1, RPN11, FAR7, MIC19, DCV1, ECO1, QCR6, YFR035C, CDC26, ERJ5, IRC6,
DUG1, CNN1, KGD4, RPN12, ADH4, PDE1, RAI1, HAP2, EMC4, MTC3, EDC1, MDM34, KIP3, NCS6, YPT32, SIP2, YGL204C, YIP4, DSD1, HOS2, COX13, RPS26A, YGL185C, MND1, GTS1,
ATG1, CUP2, RAD54, SUT1, AIM14, RCK1, ARI1, MRM2, PCL10, CDC20, NSA1, YGL108C, MLC1, ARC1, YGK1, USE1, NBP35, LIF1, YGL088W, MMS2, LCL3, YGL081W, MPC1, AFT1, PUS2,
DUO1, RAD6, ERV14, PRM8, TYW3, ALG13, RIM8, RNA15, DST1, OCH1, PNC1, HOP2, AGA2, CGR1, PIB2, JAC1, SCL1, MPO1, RPN14, EFM5, STF2, MSB2, EAT1, YGR016W, VMA7,
DPC29, THG1, MSP1, POP6, TIM21, YGR039W, KSS1, MTE1, NQM1, UFD1, LST7, SPR3, ERG25, GID10, YGR067C, ART5, UPF3, PAC10, YGR079W, SLX9, CTT1, PRP31, RRP46, GTF1, VMA21,
CLD1, YGR111W, YGR122W, SYF2, PEX4, PRE9, LSB1, VPS62, BTN2, THI4, ECL1, NAT2, GPC1, RSR1, YGR153W, MTR3, GTR2, CLC1, YIP1, RBG2, CBP4, XKS1, SKI6, YCH1, MVB12,
YGR210C, ZPR1, RTA1, SMI1, BNS1, MIC26, PEX21, MPC3, LSC2, SDA1, CPD1, SOL4, MGA1, RIE1, NOP19, PUP2, GND2, RAD2, HUA1, SLH1, EFG1, YGR273C, RTT102, SCW4, PXR1,
BGL2, UPA1, ERV29, ARN2, YHL041W, VMR1, GUT1, SNF6, RIM4, OPI1, APM2, ETP1, SHU1, HSE1, OSH7, QCR10, LEU5, TCD1, GPA1, TIM10, STP2, SOD2, ARD1, THR1, VMA16,
SLT2, PIH1, BRL1, VMA10, BCD1, DOG2, FSH1, COX6, CIC1, CUP1-1, CUP1-2, CPR2, VMA22, HTD2, PCL5, NOP10, PPE1, LRP1, RTC3, RPF1, YNG2, PAL2, SBE22, GRE3, CDC12,
ERP5, DMA1, LSM12, IGO2, WSS1, SPL2, YHR138C, SPS100, YHR139C-A, YHR140W, CHS7, RPC10, IMP3, SPO12, LIN1, REC104, PEX18, MPC2, OYE2, SSP1, GPI16, EGD2, SMN1, CRG1, YHR214W,
SOA1, POT1, BNR1, GUT2, RRD1, MCM10, TPM2, OM45, RRT14, SIM1, POG1, RPI1, RHO3, PRM5, SDP1, COX5B, MOB1, SLM1, FMC1, BMT5, FIS1, EFM4, ARC15, RGI2, MMF1,
PKP1, GVP36, CST6, CAP2, EMC5, YKE4, FAF1, SNL1, BAR1, DOT5, EST3, FAA3, URM1, NAS2, BET1, AIM21, STS1, YAP5, FLO11, SEC11, INA22, MND2, DAL1, HYR1, NCE101,
PRP21, MBB1, RPL39, MNN5, GON7, PFD1, KRE9, RFA3, TOH1, ASG7, QCR8, HAL5, TPK1, HSP150, CIS3, INO1, SNA3, RPA34, SMT1, SFH5, ROQ1, RPB4, MTC1, ALB1, NCA3,
ASF1, GZF3, PRM10, YJL107C, IME2, LSB6, CHS6, SAP185, YJL027C, APS3, MAD3, VTC4, COX16, PRE3, POL31, SUI2, MHO1, CAL4, PEX39, TMA22, ESS1, REC107, PET191, SSC1, TAH11,
CYC1, ISY1, RAD7, YJR056C, APS2, YAE1, RFC2, OPI3, MOG1, BNA2, EAF6, TMH11, STE18, GRR1, FIP1, SFC1, JJJ3, YUH1, AIM25, VPS25, SOD1, RSM7, YJR115W, EFM3, MGM101,
YJR146W, HMS2, BAT2, COS9, JEN1, YRA2, ADD66, YKT6, CNB1, HYM1, FAT3, MTR2, COY1, STE3, EBP2, MRPL38, PIR3, YKL162C, ELF1, RCN1, DBR1, SDH1, LTV1, MRP8, CMC1,
RCI50, MYO3, PGM1, SRP21, SBA1, KTI12, GFA1, APE1, UTP11, CWP2, CWP1, YJU2, CAB3, SRX1, MUD2, YNK1, YET1, YKL063C, BLI1, MDM35, SFK1, CSE4, MMO1, PHD1, VPS24,
NFU1, AIM26, UGP1, TCD2, GPX1, SKA1, CDC16, MAK11, MFI2, ATP7, ARC19, MRT4, CAP1, SFT1, DID4, MET14, PAP1, MEH1, TOF2, PRY2, YPT52, VPS51, NTR2, RPC37, DID2,
YKR041W, UTH1, YKR045C, PLN1, FMP46, KTR2, TFA2, BET3, DRE2, SIS2, YKR075C, ECM4, VPS501, RPF2, OMA1, TGL4, PXL1, SRL3, UBP11, SKG1, SIR1, FLO10, GTT2, HSU1, YLL056C,
YCT1, YLL053C, AQY2, LDB18, ATG10, UBI4, FRA1, HSP104, SSA2, POM33, COX19, EMC6, YEH1, COX17, NSE1, RLP24, TEN1, PML1, PSR2, IRC25, SDO1, SNF7, ADE16, YLR031W, COX12,
AFB1, NFG1, FCF2, IES3, OSW2, ERG3, PER33, SPC3, FYV7, XYL2, RFU1, BUD20, BOS1, SIC1, NYV1, HRT3, ICT1, MIM2, APC9, LCL2, REX3, CCW12, MSL5, TML25, SRN2,
YPS1, YPS3, YLR126C, DCN1, USB1, TIS11, RRN5, RMP1, SMD3, STM1, RNH203, PUS5, UPS2, APS1, DPH5, IDP2, RPL37A, MMR1, PEX13, UPS1, NCW2, YKE2, QRI5, HMX1, ATG38,
CRR1, CPR6, COA4, MSC3, RSA3, YLR225C, CDC42, GPN3, IRC20, SSP120, SYM1, NDL1, YLR255C, YLR257W, LCB5, VPS63, TMA7, DCS1, SMD2, RSO55, ECI1, RPS30A, SEC72, ATP14, YLR296W,
YHC1, ECM38, UBC12, CDA1, CDA2, CWC24, PEX30, YLR326W, TMA10, GAS2, CIS1, BUD8, ATG33, YLR358C, YLR363W-A, ARC18, FBP1, SEC61, CCW14, COX8, DUS3, BLS1, BER1, PUN1, VPS36,
RPN13, ATG23, TSR2, LSM3, RPL6B, FPR4, YLR456W, YML131W, ERO1, TUB3, GTR1, YML119W, VAN1, YML108W, PML39, SEC65, CUE4, GIM5, UFO1, AIM33, ALO1, ATP18, CFF1, FPR3, RPL6A,
TEM1, SML1, SPC2, CYB2, YMD8, SRC1, APT1, TAF11, RAD33, MRPL39, ERG6, MIN4, YPT7, MVP1, ADI1, HXT2, BUD22, UBC7, CSI1, RSF1, EIS1, HOF1, RCH1, SUB1, YET2,
ARA2, ARG80, MCM1, FAR3, AAC1, FET3, SEN15, AVO2, NAT4, MOT3, TVP18, ABF2, IRC21, SDD2, VPS20, YMR084W, YMR085W, YMR090W, MTG1, SRT1, SPG4, HFD1, MED11, NCW1, PKR1,
EPO1, JLP2, ERG29, PSO2, CIN4, TIF34, IMP1, TPP1, HLJ1, PAH1, ALD3, EAR1, DDR48, PAI3, SIP18, CTL1, ADD37, HSC82, SGS1, RPL36A, ICY1, VTI1, CIK1, CLN1, RAD14,
ERG2, MGL2, DML1, CEF1, FSH2, MRPL44, FUS2, TAF9, RNT1, YHM2, ADG3, COA6, GTO3, HOR7, GFD1, COX7, TIF11, CUE1, YMR265C, RSN1, PRP24, URA10, ZDS1, GPI12, RIT1,
MRPL33, GOT1, LIP1, YME2, ADH2, UBP15, SCW10, PRE5, DIA1, YMR316C-A, SNO2, SNZ2, THI12, PFA3, KRE1, PFS2, DAL82, KRI1, MRPS18, TRF5, RFC3, CUS2, WSC2, POP3, HCH1,
ALP1, IST1, LTO1, ATX1, GIS2, VPS75, CWC25, SUI1, YNL234W, CSL4, PDR16, ELA1, JJJ1, RRG9, MRX7, MER1, YNL208W, RTT106, SPS18, SLZ1, YNL195C, YNL194C, YNL193W, CHS1, DUG3,
SWT21, RHO5, MDG1, IBD2, YNL162W-A, YGP1, ASI2, IGO1, NSG2, CUZ1, INN1, PGA2, ALF1, LSM7, MFA2, YNL143C, FYV6, CPT1, MRP35, MLS1, DMA2, RPC19, CYB5, NOP15, YAF9,
MIC27, OCA1, RAS2, PHO23, RPS7B, YPT53, YNL092W, SNN1, END3, TPM1, NIS1, IMP4, YDJ1, MTQ1, YNL058C, OCA2, MSG5, COX5A, SNI445, YIP3, BOP3, BDP1, NCE103, SIW14, PBI2,
SIS1, LST8, RLP7, ATO2, SWM2, ATG3, CSE2, SMM1, RCF2, ARE2, MRPL50, MPP6, CPR8, ZNG1, PPG1, EGO4, RSM19, ZRG17, AGA1, TRM112, MSO1, ESF2, GRE2, CDC33, MED7,
HRT1, VPS68, YGK3, MDH2, TRM13, RRI2, MSN1, PTH4, SKM1, MSB4, MDY2, SHR5, ZEO1, INO4, TPT1, MHF1, PHM7, ATG34, ATG19, ATP19, SDH5, PSH1, DDR2, LDS2, NTG2,
RPS15, PRE6, OPI10, SIL1, GAS5, YOL029C, YAP7, MIM1, CMK2, IRC10, YOL014W, RCL1, MDM12, COQ10, RPB11, YSP3, UTP23, DNL4, TSR3, SGT2, SLG1, YOR019W, HSP10, SFM1, BUB3,
STI1, HMS1, PEP12, CUE5, IRC23, TMC1, NOB1, SLD7, YOR062C, YNG1, MSA1, UFE1, RTS2, BUD21, WHI5, LPX1, VPS21, TMA46, RKI1, YOR097C, CRC1, RGS2, RIO1, PFY1, IAH1,
YOR131C, BAG7, PNO1, SPP2, MRPL23, ATG40, ISN1, PUP1, SME1, PNS1, DDP1, MED4, MPC54, SYC1, DCI1, GSP2, YOR186W, MSB1, IES4, LIP5, MCA1, PTP2, NPT1, RPB10, STE4,
AIM41, RCN2, WTM1, YOR238W, SRL1, CLP1, TMA16, OSW1, CDC31, HNT3, RBL2, HRK1, YOR268C, FSF1, MOD5, YOR283W, HUA2, RDL1, RRP36, YOR289W, RRS1, YOR296W, MUM3, MBF1, RAX1,
BIL1, RRG7, SPS4, YOR314W, SFG1, COT1, FAA1, HSH49, SNC2, YOR338W, YOR343C, TYE7, PUT4, SNX3, HAP5, SCP1, MRS6, ALD4, YOR376W, RDR1, FRE3, FIT2, FIT3, YOR385W, HSP33,
HSP32, YPL278C, ATP15, PLC1, DIM1, DIP5, CUB1, APM1, THI21, GYP5, YPL247C, RBD2, CIN2, HSP82, YAR1, SUI3, NSL1, SSO1, GRE1, LEA1, HRR25, TPK2, CSM4, RSA1, PRM3,
CTI6, CBC2, CUP9, TRE1, OYE3, DAP1, SVS1, PET20, AIM44, TGS1, PRM4, PRP46, ATG5, PPT2, PXA1, NOP53, FRK1, SPP1, ODC1, TAF14, IDI1, DPC25, SSE1, RLM1, YPL088W,
ATP4, YPL071C, YPL068C, HTC1, CWC27, ALD6, LCL1, LGE1, KTR6, OAZ1, ARL3, ELC1, SSN3, RMI1, ULP1, MRPS16, RQC2, CHL1, AEP3, LSP1, PDH1, HAL1, ICL2, SUT2, CMR3,
YPR014C, YPR015C, DSS4, ATP20, EAF3, CCL1, ATH1, YOP1, NTO1, GLN1, ERV2, TIP41, RPL43A, JID1, YPR064W, NOT5, LTP1, OPY2, YPR078C, DIB1, MDM36, ASA1, RDS3, TMH18, YPR099C,
MRPL51, SNT309, PRE2, YTH1, MRD1, RRG8, YLH47, YPR127W, SCD6, SPN1, MSS18, RRP15, SUE1, URN1, MAY24, CUR1, RHO1, MRP2, YPR172W, VPS4, CSA1, AOS1, SMX3, DPM1, RPO26,
MLC2, QCR2, AQY1, HPA2, YPR195C, SNR82, SNR84, SNR86, ECM1, PEX22, ACS1, AIM2, BOL3, BOL1, CYC3, FUN19, SNC1, SAW1, MAK16, ATS1, LDS1, NTG1, SYN8, DEP1, CYS3,
SWC3, SSA1, EFB1, BUD14, KIN3, YAT1, YAR064W, YAR066W, YAR068W, PHO11, MIX23, MRX3, ROX3, SCS22, MAP2, MRP21, KTI11, YBL071C, PRS4, PRX1, SKT5, IAI11, PTH2, YBL055C, TOD6,
SEC17, PRE7, STU1, RIB1, YBL029C-A, YBL028C, LSM2, RRN10, HAP3, FUS3, LDB7, ECM15, RER2, GPI18, RCR1, GRX7, MNN2, CHS3, ETR1, CDS1, RKM3, PDX3, FIG1, GIP1, ZTA1,
FMP23, REG2, RFS1, YBR053C, YRO2, MUM2, TSC3, YBR062C, TIP1, ALG14, HSP26, SLM4, RPG1, UBC4, TEC1, YBR085C-A, SIP4, IML2, PRY1, DLS1, IKS1, LOG1, UBX6, RTT101, YJL043W,
MHP1, LOH1, IRC18, SNX4, TAD2, KAR2, HCA4, BET4, MAD2, ECM19, YBR221W-A, COQ21, TYC1, YCL012C, YDR003W-A, YDR034C-D, MHF2, PCC1, SNR19, YDR034C-C, YDR098C-A, SNR17B, YDR170W-A, YDR210W-A, YDR246W-A,
IMP21, YER053C-A, YER078W-A, YGL007C-A, SNR190, YAR010C, YGL041C-B, RUF5-2, LSO2, YGR240C-A, SNR11, YHR007C-A, CMI7, DPI8, MCO6, LSO1, LLP1, YLR157C-B, YKL068W-A, DPA10, YLR342W-A, YLR361C-A, YSF3, CMC4, SNR10,
SNR18, AMK1, DGR1, YOL097W-A, MIP6, MCO10, YOR192C-A, YOR343W-B, YOR343W-A, COA2, LSR1, SPO24, YAR035C-A, YBL005W-A, MNC1, YBR072C-A, YJL077W-B, SNR30, SNR31, SNR33, SNR4, SNR40, SNR42, SNR43, SNR57,
SNR62, SNR68, SNR76, SNR78, SNR8, SNR9, SUS1, YDR210C-D, YDR210W-B, YDR261W-A, YDR261W-B, YGR161W-A, YGR161W-B, YGR174W-A, YHR213W-B, YMR050C, YMR051C, YOR192C-B, YOR192C-C, YNCO0029C, YNCK0005C, YNCM0019W, YNCN0006W, YNCE0013W, YNCL0033C,
YNCN0007W, YNCD0008W, YNCE0026W, RPR1, SCR1, MIN6, ADF1, ICR1, PWR1, RUF20, COX26, WIP1, FMP49, MIN7, CMI8, YER145C-A, DPC13, YIL105W-A, DPC7, YLR146W-A, YPR145C-A, RUF5-1, YHR054C-B, YKL104W-A, YHR052C-B,
YMR008C-A, YJR107C-A

RNA-seq analysis - TF Over-expression vs WT (indirect evidence; Cromie 2017, PMID 28673928). Strain F45. Condition: 4 days of growth on YPD (with 2% glucose plus G418 to maintain plasmid selection) plates at 30 °C. Transcription factor gene overexpression. Genes negatively regulated (1752):
NHP6B, YBR090C, TIM12, PHO5, RXT2, MMS4, FES1, SND3, YSA1, RAD16, MUD1, CBP6, OPY1, YBR137W, YBR138C, BMT2, ARA1, RPB5, CNS1, ICS2, AMN1, YSY6, ARL1, POP7, SSE2,
NPL4, UMP1, EHT1, DTR1, SMP1, YPC1, NTC20, AIM4, BEM1, LDH1, MET8, ATG12, PCS60, SLX1, OM14, SWC5, PBP2, DAD3, ERT1, VVS1, YBR242W, ISW1, SRB6, MTC4, RCF3,
POP4, SHG1, MIC12, YPT10, REI1, SLM6, MRPL37, SDH8, SAF1, BSD2, PHO89, KRR1, FYV5, PEX34, KAR4, PBN1, APA1, SPS22, POF1, GID7, GRX1, MXR2, STE50, RRP7, FUS1,
HBN1, YCL002C, RER1, YCR001W, CIT2, RVS161, ADY2, CTO1, HTL1, BUD5, MATALPHA2, IMG1, ACL1, TAH1, BUD31, RAD18, SOL2, AHC2, TRX3, CSM1, YCR087C-A, ABP1, YCR090C, CDC50, OCA4,
HMRA1, GIT1, ADH7, THI13, AAD4, YPD1, GYP7, MFG1, PTP1, HO, NOP6, SHR3, NHP2, RTN2, TRM8, MGT1, ASF2, YDL186W, INH1, YDL177C, PAR32, UGX2, FAP7, SAS10, YDL144C,
SCM3, RDI1, RPL41B, SRF1, STF1, RPP1B, YDL129W, VCX1, PCL2, HNT1, YDL124W, SNA4, EXP1, IWR1, YDL114W, ATG20, TMA17, PHO2, BUG1, SNU23, RPN6, SRP14, LUC7, NDE2, RPP1A,
CBS1, PEX19, UBC9, PBP4, LHP1, KNH1, NPC2, PRM7, GPD1, RPN4, CDC7, SLX5, YDL012C, GRX6, YDL009C, APC11, RPT2, ATP16, NHP10, RCR2, RAD57, MAF1, GAL3, YDR010C, RPL4B,
PSF1, NSI1, LYS14, NRG1, DET1, CDC34, UBC5, AIM7, OCA6, DOS2, FMP16, PAA1, SNF11, PPH3, RAD55, SED1, SHU2, TFB5, RRP8, AFR1, SSS1, RRP1, UBC13, GRX3, BMH2,
DPB4, INO2, MTC5, FIN1, RUB1, MTQ2, CTH1, GIR2, ENT5, RPA14, YDR157W, ACL4, NBP2, CWC15, TAF10, STB3, HSP42, UBC1, SDH4, CSN9, SCC2, PLP1, ATC1, UPS3, CAB5,
YDR209C, AHA1, SPR28, YDR222W, CRF1, TRS23, YDR248C, CTA1, HSP78, SWM1, CCC2, GLO2, DON1, PMP3, MTH1, PHM6, INM2, DPL1, HNT2, PIB1, YFT2, SWA2, DAD4, TIM11, PEP7,
FCF1, SBE2, CNL1, GGA1, EAF1, BCP1, SEM1, XRS2, FRQ1, PHO92, ATP17, SDH6, NKP1, ATO3, IAT4, NCB2, MRP20, RRP17, CAD1, DYN2, TIF35, LRS4, APT2, YDR444W, TFB3,
MFA1, STP1, RMT2, TLG1, SDC1, PRP3, YDR476C, SNM1, PHO8, CWC21, VPS60, ITR1, SEC20, LPP1, SPG3, PSP1, SMT3, SDH7, EMI1, GRX2, YDR514C, SPS1, RBA50, QCR7, HSP31,
YEL073C, DLD3, PRB1, SOM1, HHY1, IES6, YEF1, CYC7, RAD23, MTC7, SNU13, TIM9, EAF5, GTT3, GIM4, IRC22, NOP16, NUG1, PAC2, YER010C, TIR1, PRE1, FAA2, SPC25, SBH2,
GPA2, PRO3, YAT2, CHO1, SMB1, CHZ1, YPT31, YER034W, EDC2, PHM8, HVG1, YER039C-A, MXR1, SAH1, ERG28, MEI4, SPO73, ISD11, PIC2, RPL34A, HMF1, THO1, ICL1, RGI1, MOT2,
VTC1, YOS1, YER079W, GET2, YER084W, PTC2, IES5, TSC11, PUP3, RAD51, SHC1, SSA4, RTT105, MAM1, SCS2, YER121W, NSA2, VFA1, YER135C, YER137C, YER138W-A, RTR1, MAG1, UBP5, FTR1,
LSM5, SPT15, PEA2, OXA1, BEM2, YER158C, BUR6, SPT2, GCG1, BCK2, FAU1, PUG1, YER187W, SNZ3, THI5, ALR2, EMP47, RGD2, FMP32, YPT1, MOB2, HAC1, AGX1, STE2, EPL1,
GAT1, GNA1, MDJ1, HSP12, IES1, YFL012W, HXT10, AUA1, WWM1, SEC4, MSH4, SPB4, DEG1, LOC1, YPI1, RPN11, FAR7, MIC19, DCV1, ECO1, QCR6, YFR035C, CDC26, ERJ5, IRC6,
DUG1, CNN1, KGD4, RPN12, ADH4, PDE1, RAI1, HAP2, EMC4, MTC3, EDC1, MDM34, KIP3, NCS6, YPT32, SIP2, YGL204C, YIP4, DSD1, HOS2, COX13, RPS26A, YGL185C, MND1, GTS1,
ATG1, CUP2, RAD54, SUT1, AIM14, RCK1, ARI1, MRM2, PCL10, CDC20, NSA1, YGL108C, MLC1, ARC1, YGK1, USE1, NBP35, LIF1, YGL088W, MMS2, LCL3, YGL081W, MPC1, AFT1, PUS2,
DUO1, RAD6, ERV14, PRM8, TYW3, ALG13, RIM8, RNA15, DST1, OCH1, PNC1, HOP2, AGA2, CGR1, PIB2, JAC1, SCL1, MPO1, RPN14, EFM5, STF2, MSB2, EAT1, YGR016W, VMA7,
DPC29, THG1, MSP1, POP6, TIM21, YGR039W, KSS1, MTE1, NQM1, UFD1, LST7, SPR3, ERG25, GID10, YGR067C, ART5, UPF3, PAC10, YGR079W, SLX9, CTT1, PRP31, RRP46, GTF1, VMA21,
CLD1, YGR111W, YGR122W, SYF2, PEX4, PRE9, LSB1, VPS62, BTN2, THI4, ECL1, NAT2, GPC1, RSR1, YGR153W, MTR3, GTR2, CLC1, YIP1, RBG2, CBP4, XKS1, SKI6, YCH1, MVB12,
YGR210C, ZPR1, RTA1, SMI1, BNS1, MIC26, PEX21, MPC3, LSC2, SDA1, CPD1, SOL4, MGA1, RIE1, NOP19, PUP2, GND2, RAD2, HUA1, SLH1, EFG1, YGR273C, RTT102, SCW4, PXR1,
BGL2, UPA1, ERV29, ARN2, YHL041W, VMR1, GUT1, SNF6, RIM4, OPI1, APM2, ETP1, SHU1, HSE1, OSH7, QCR10, LEU5, TCD1, GPA1, TIM10, STP2, SOD2, ARD1, THR1, VMA16,
SLT2, PIH1, BRL1, VMA10, BCD1, DOG2, FSH1, COX6, CIC1, CUP1-1, CUP1-2, CPR2, VMA22, HTD2, PCL5, NOP10, PPE1, LRP1, RTC3, RPF1, YNG2, PAL2, SBE22, GRE3, CDC12,
ERP5, DMA1, LSM12, IGO2, WSS1, SPL2, YHR138C, SPS100, YHR139C-A, YHR140W, CHS7, RPC10, IMP3, SPO12, LIN1, REC104, PEX18, MPC2, OYE2, SSP1, GPI16, EGD2, SMN1, CRG1, YHR214W,
SOA1, POT1, BNR1, GUT2, RRD1, MCM10, TPM2, OM45, RRT14, SIM1, POG1, RPI1, RHO3, PRM5, SDP1, COX5B, MOB1, SLM1, FMC1, BMT5, FIS1, EFM4, ARC15, RGI2, MMF1,
PKP1, GVP36, CST6, CAP2, EMC5, YKE4, FAF1, SNL1, BAR1, DOT5, EST3, FAA3, URM1, NAS2, BET1, AIM21, STS1, YAP5, FLO11, SEC11, INA22, MND2, DAL1, HYR1, NCE101,
PRP21, MBB1, RPL39, MNN5, GON7, PFD1, KRE9, RFA3, TOH1, ASG7, QCR8, HAL5, TPK1, HSP150, CIS3, INO1, SNA3, RPA34, SMT1, SFH5, ROQ1, RPB4, MTC1, ALB1, NCA3,
ASF1, GZF3, PRM10, YJL107C, IME2, LSB6, CHS6, SAP185, YJL027C, APS3, MAD3, VTC4, COX16, PRE3, POL31, SUI2, MHO1, CAL4, PEX39, TMA22, ESS1, REC107, PET191, SSC1, TAH11,
CYC1, ISY1, RAD7, YJR056C, APS2, YAE1, RFC2, OPI3, MOG1, BNA2, EAF6, TMH11, STE18, GRR1, FIP1, SFC1, JJJ3, YUH1, AIM25, VPS25, SOD1, RSM7, YJR115W, EFM3, MGM101,
YJR146W, HMS2, BAT2, COS9, JEN1, YRA2, ADD66, YKT6, CNB1, HYM1, FAT3, MTR2, COY1, STE3, EBP2, MRPL38, PIR3, YKL162C, ELF1, RCN1, DBR1, SDH1, LTV1, MRP8, CMC1,
RCI50, MYO3, PGM1, SRP21, SBA1, KTI12, GFA1, APE1, UTP11, CWP2, CWP1, YJU2, CAB3, SRX1, MUD2, YNK1, YET1, YKL063C, BLI1, MDM35, SFK1, CSE4, MMO1, PHD1, VPS24,
NFU1, AIM26, UGP1, TCD2, GPX1, SKA1, CDC16, MAK11, MFI2, ATP7, ARC19, MRT4, CAP1, SFT1, DID4, MET14, PAP1, MEH1, TOF2, PRY2, YPT52, VPS51, NTR2, RPC37, DID2,
YKR041W, UTH1, YKR045C, PLN1, FMP46, KTR2, TFA2, BET3, DRE2, SIS2, YKR075C, ECM4, VPS501, RPF2, OMA1, TGL4, PXL1, SRL3, UBP11, SKG1, SIR1, FLO10, GTT2, HSU1, YLL056C,
YCT1, YLL053C, AQY2, LDB18, ATG10, UBI4, FRA1, HSP104, SSA2, POM33, COX19, EMC6, YEH1, COX17, NSE1, RLP24, TEN1, PML1, PSR2, IRC25, SDO1, SNF7, ADE16, YLR031W, COX12,
AFB1, NFG1, FCF2, IES3, OSW2, ERG3, PER33, SPC3, FYV7, XYL2, RFU1, BUD20, BOS1, SIC1, NYV1, HRT3, ICT1, MIM2, APC9, LCL2, REX3, CCW12, MSL5, TML25, SRN2,
YPS1, YPS3, YLR126C, DCN1, USB1, TIS11, RRN5, RMP1, SMD3, STM1, RNH203, PUS5, UPS2, APS1, DPH5, IDP2, RPL37A, MMR1, PEX13, UPS1, NCW2, YKE2, QRI5, HMX1, ATG38,
CRR1, CPR6, COA4, MSC3, RSA3, YLR225C, CDC42, GPN3, IRC20, SSP120, SYM1, NDL1, YLR255C, YLR257W, LCB5, VPS63, TMA7, DCS1, SMD2, RSO55, ECI1, RPS30A, SEC72, ATP14, YLR296W,
YHC1, ECM38, UBC12, CDA1, CDA2, CWC24, PEX30, YLR326W, TMA10, GAS2, CIS1, BUD8, ATG33, YLR358C, YLR363W-A, ARC18, FBP1, SEC61, CCW14, COX8, DUS3, BLS1, BER1, PUN1, VPS36,
RPN13, ATG23, TSR2, LSM3, RPL6B, FPR4, YLR456W, YML131W, ERO1, TUB3, GTR1, YML119W, VAN1, YML108W, PML39, SEC65, CUE4, GIM5, UFO1, AIM33, ALO1, ATP18, CFF1, FPR3, RPL6A,
TEM1, SML1, SPC2, CYB2, YMD8, SRC1, APT1, TAF11, RAD33, MRPL39, ERG6, MIN4, YPT7, MVP1, ADI1, HXT2, BUD22, UBC7, CSI1, RSF1, EIS1, HOF1, RCH1, SUB1, YET2,
ARA2, ARG80, MCM1, FAR3, AAC1, FET3, SEN15, AVO2, NAT4, MOT3, TVP18, ABF2, IRC21, SDD2, VPS20, YMR084W, YMR085W, YMR090W, MTG1, SRT1, SPG4, HFD1, MED11, NCW1, PKR1,
EPO1, JLP2, ERG29, PSO2, CIN4, TIF34, IMP1, TPP1, HLJ1, PAH1, ALD3, EAR1, DDR48, PAI3, SIP18, CTL1, ADD37, HSC82, SGS1, RPL36A, ICY1, VTI1, CIK1, CLN1, RAD14,
ERG2, MGL2, DML1, CEF1, FSH2, MRPL44, FUS2, TAF9, RNT1, YHM2, ADG3, COA6, GTO3, HOR7, GFD1, COX7, TIF11, CUE1, YMR265C, RSN1, PRP24, URA10, ZDS1, GPI12, RIT1,
MRPL33, GOT1, LIP1, YME2, ADH2, UBP15, SCW10, PRE5, DIA1, YMR316C-A, SNO2, SNZ2, THI12, PFA3, KRE1, PFS2, DAL82, KRI1, MRPS18, TRF5, RFC3, CUS2, WSC2, POP3, HCH1,
ALP1, IST1, LTO1, ATX1, GIS2, VPS75, CWC25, SUI1, YNL234W, CSL4, PDR16, ELA1, JJJ1, RRG9, MRX7, MER1, YNL208W, RTT106, SPS18, SLZ1, YNL195C, YNL194C, YNL193W, CHS1, DUG3,
SWT21, RHO5, MDG1, IBD2, YNL162W-A, YGP1, ASI2, IGO1, NSG2, CUZ1, INN1, PGA2, ALF1, LSM7, MFA2, YNL143C, FYV6, CPT1, MRP35, MLS1, DMA2, RPC19, CYB5, NOP15, YAF9,
MIC27, OCA1, RAS2, PHO23, RPS7B, YPT53, YNL092W, SNN1, END3, TPM1, NIS1, IMP4, YDJ1, MTQ1, YNL058C, OCA2, MSG5, COX5A, SNI445, YIP3, BOP3, BDP1, NCE103, SIW14, PBI2,
SIS1, LST8, RLP7, ATO2, SWM2, ATG3, CSE2, SMM1, RCF2, ARE2, MRPL50, MPP6, CPR8, ZNG1, PPG1, EGO4, RSM19, ZRG17, AGA1, TRM112, MSO1, ESF2, GRE2, CDC33, MED7,
HRT1, VPS68, YGK3, MDH2, TRM13, RRI2, MSN1, PTH4, SKM1, MSB4, MDY2, SHR5, ZEO1, INO4, TPT1, MHF1, PHM7, ATG34, ATG19, ATP19, SDH5, PSH1, DDR2, LDS2, NTG2,
RPS15, PRE6, OPI10, SIL1, GAS5, YOL029C, YAP7, MIM1, CMK2, IRC10, YOL014W, RCL1, MDM12, COQ10, RPB11, YSP3, UTP23, DNL4, TSR3, SGT2, SLG1, YOR019W, HSP10, SFM1, BUB3,
STI1, HMS1, PEP12, CUE5, IRC23, TMC1, NOB1, SLD7, YOR062C, YNG1, MSA1, UFE1, RTS2, BUD21, WHI5, LPX1, VPS21, TMA46, RKI1, YOR097C, CRC1, RGS2, RIO1, PFY1, IAH1,
YOR131C, BAG7, PNO1, SPP2, MRPL23, ATG40, ISN1, PUP1, SME1, PNS1, DDP1, MED4, MPC54, SYC1, DCI1, GSP2, YOR186W, MSB1, IES4, LIP5, MCA1, PTP2, NPT1, RPB10, STE4,
AIM41, RCN2, WTM1, YOR238W, SRL1, CLP1, TMA16, OSW1, CDC31, HNT3, RBL2, HRK1, YOR268C, FSF1, MOD5, YOR283W, HUA2, RDL1, RRP36, YOR289W, RRS1, YOR296W, MUM3, MBF1, RAX1,
BIL1, RRG7, SPS4, YOR314W, SFG1, COT1, FAA1, HSH49, SNC2, YOR338W, YOR343C, TYE7, PUT4, SNX3, HAP5, SCP1, MRS6, ALD4, YOR376W, RDR1, FRE3, FIT2, FIT3, YOR385W, HSP33,
HSP32, YPL278C, ATP15, PLC1, DIM1, DIP5, CUB1, APM1, THI21, GYP5, YPL247C, RBD2, CIN2, HSP82, YAR1, SUI3, NSL1, SSO1, GRE1, LEA1, HRR25, TPK2, CSM4, RSA1, PRM3,
CTI6, CBC2, CUP9, TRE1, OYE3, DAP1, SVS1, PET20, AIM44, TGS1, PRM4, PRP46, ATG5, PPT2, PXA1, NOP53, FRK1, SPP1, ODC1, TAF14, IDI1, DPC25, SSE1, RLM1, YPL088W,
ATP4, YPL071C, YPL068C, HTC1, CWC27, ALD6, LCL1, LGE1, KTR6, OAZ1, ARL3, ELC1, SSN3, RMI1, ULP1, MRPS16, RQC2, CHL1, AEP3, LSP1, PDH1, HAL1, ICL2, SUT2, CMR3,
YPR014C, YPR015C, DSS4, ATP20, EAF3, CCL1, ATH1, YOP1, NTO1, GLN1, ERV2, TIP41, RPL43A, JID1, YPR064W, NOT5, LTP1, OPY2, YPR078C, DIB1, MDM36, ASA1, RDS3, TMH18, YPR099C,
MRPL51, SNT309, PRE2, YTH1, MRD1, RRG8, YLH47, YPR127W, SCD6, SPN1, MSS18, RRP15, SUE1, URN1, MAY24, CUR1, RHO1, MRP2, YPR172W, VPS4, CSA1, AOS1, SMX3, DPM1, RPO26,
MLC2, QCR2, AQY1, HPA2, YPR195C, SNR82, SNR84, SNR86, ECM1, PEX22, ACS1, AIM2, BOL3, BOL1, CYC3, FUN19, SNC1, SAW1, MAK16, ATS1, LDS1, NTG1, SYN8, DEP1, CYS3,
SWC3, SSA1, EFB1, BUD14, KIN3, YAT1, YAR064W, YAR066W, YAR068W, PHO11, MIX23, MRX3, ROX3, SCS22, MAP2, MRP21, KTI11, YBL071C, PRS4, PRX1, SKT5, IAI11, PTH2, YBL055C, TOD6,
